Complex: Calprotectin heterotetramer
Organism: Homo sapiens
Complex Portal accession: CPX-37
Assembly: Heterotetramer

A Ca(2+), Mn(2+) and Zn(2+)-binding complex used by the innate immune system in a metal-withholding strategy that limits Mn(2+) and Zn(2+) availability at sites of infection. Calprotectin is expressed and released by neutrophils and epithelial cells, and exhibits broad-spectrum antimicrobial activity attributed to its metal-binding properties. Upon neutrophil activation or endothelial adhesion of monocytes, Calprotectin becomes secreted via a microtubule-mediated pathway and can thus serve as a marker for the influx of mononuclear phagocytes into the site of inflammation. Calprotectin is an endogenous ligand of toll-like receptor 4 (TLR4) and of the receptor for advanced glycation end products (RAGE) initiating signal transduction through NF-kappa-B pathways.

Properties: Each S100 subunit has two EF-hand domains which coordinate two Ca(2+) ions such that each heterodimer contains four distinct Ca(2+)-binding sites. In the absence of Ca(2+), the heterodimeric form of calprotectin predominates, whereas Ca(2+) binding results in formation of a tetrameric form. Each heterodimer contains two transition metal-ion binding sites at the dimer interface that are distinct from the Ca(2+)-binding sites - site 1 (His83 and His87 from S100A8, and His20 and Asp30 from S100A9) and site 2 which can exist as a His4 motif (His17 and His27 of S100A8 and His91 and His95 of S100A9) or a His6 motif (His103 and His105 of S100A9 provide the additional ligand). The heterotetramer binds Zn2+ with high affinity and may also cause heterodimerization of the complex. In the presence of Ca2+, Calprotectin can bind Mn2+ at a single, high affinity site formed at the S100A8/S100A9 interface.

Gene Ontology: regulation of toll-like receptor signaling pathway (GO:0034121); Toll-like receptor 4 binding (GO:0035662); calprotectin complex (GO:1990660); RAGE receptor binding (GO:0050786)

Components:
manganese(2+) (CHEBI:29035), 1 copy
zinc(2+) (CHEBI:29105)
calcium(2+) (CHEBI:29108)
S100A8 (Protein S100-A8, UniProt P05109), 2 copies
S100A9 (Protein S100-A9, UniProt P06702), 2 copies

Disease: Increased serum levels of calprotectin are observed in rheumatoid arthritis, various autoimmune diseases, cystic fibrosis, chronical bronchitis, acute allograft rejection, gut inflammation as well as inflammatory dermatoses and abscesses. Calprotectin is an established faecal marker of inflammatory bowel disease (IBD). Also plays a role in in wound repair after skin injury.
PDB structures: 4GGF, 1XK4, 8sjc, 5w1f, 4xjk, 8sjb, 6ds2
Evidence: physical interaction evidence used in manual assertion (ECO:0000353); intact:EBI-10097914
References: PMID 17050004, PMID 25597447, PMID 29890074